Text mining of the figure suggests these Homo sapiens genes: MTOR, RPTOR, RPS6KB1

Caption: Schematic of the role of the mTORC1-S6 kinase pathway in stress granule assembly and maintenance. Distinct types of stress granule (SG) are formed depending on the level of oxidative stress. In response to acute oxidative stress, mTORC1 components are sequestered into solid SGs thus inhibiting mTORC1 activity [, ]. In response to mild oxidative stress, mTORC1 activates S6 kinases leading to inhibition of translation and the assembly of SGs that contain a solid core surrounded by a liquid shell. Both S6K1 and S6K2 can accumulate in SGs and S6K2 helps maintain SGs via an unknown mechanism. On recovery from the stress, the SGs dissolve and protein translation resumes
Paper: The mTOR-S6 kinase pathway promotes stress granule assembly. Aristeidis P. Sfakianos, et al. Cell Death Differ. 2018 Oct;25(10):1766-1780. PMC6004310, F7
Pathway figure: Schematic of the role of the mTORC1-S6 kinase pathway in stress granule assembly and maintenance
